References for The Mycobacterial Outer Membrane Calcium Channel (CpnT) Family (TC 1.B.99)

D''Elia, J.A. and L.A. Weinrauch. (2023). Gated Calcium Ion Channel and Mutation Mechanisms in Multidrug-Resistant Tuberculosis. Int J Mol Sci 24:.
Danilchanka, O., J. Sun, M. Pavlenok, C. Maueröder, A. Speer, A. Siroy, J. Marrero, C. Trujillo, D.L. Mayhew, K.S. Doornbos, L.E. Muñoz, M. Herrmann, S. Ehrt, C. Berens, and M. Niederweis. (2014). An outer membrane channel protein of Mycobacterium tuberculosis with exotoxin activity. Proc. Natl. Acad. Sci. USA 111: 6750-6755.
Sun, J., A. Siroy, R.K. Lokareddy, A. Speer, K.S. Doornbos, G. Cingolani, and M. Niederweis. (2015). The tuberculosis necrotizing toxin kills macrophages by hydrolyzing NAD. Nat Struct Mol Biol 22: 672-678.